Yes1: innate immunity interactions
Curated in InnateDB. Organism: Mus musculus.

- Ms4a2 physically associates with Yes1 (physical association; Ms4a2 DNA). coimmunoprecipitation, mast cell, mast cell line, PMID 1370575